MAOA (Homo sapiens): relations recorded in PathBank
Pathway Commons derived these pairs by rule from the database's reactions. Any PMIDs belong to those reactions, and may not test the pair.

MAOA catalyses a step that precedes the step catalysed by ADA; AMPD1; AQP8; ASRGL1; CPS1 [PMID 3996536, 4156831, 6249820, 7248316, 11134050, 11812236]; CYBA; CYBB; DUOX1; DUOX2; GMPR [PMID 3996536, 4156831, 11134050, 11812236]; GMPS; GPX1 [PMID 807573, 2764901, 3457020, 3996536, 4156831, 4398930 and 12 more]; NOX3; NOX4; PNPO [PMID 4156831, 6380540, 8255365, 8920635, 9653080, 9924972 and 7 more]; SUOX; TPO [PMID 3996536, 4156831, 11134050, 11812236]; UPB1.